Sensor protein BasS (basS, b4112, UniProt P30844)

Organism: Escherichia coli K-12 MG1655
EC: 2.7.13.3
Location: Cell inner membrane; Multi-pass membrane protein
General function: Signal transduction mechanisms
Specific function: Member of the two-component regulatory system BasS/BasR Autophosphorylates and activates BasR by phosphorylation

Pathways:
Cationic antimicrobial peptide (CAMP) resistance (eco01503)

Metabolites:
Adenosine triphosphate; ADP

Gene Ontology:
Component: cell part; integral to membrane; intrinsic to membrane; membrane; membrane part
Function: adenyl nucleotide binding; adenyl ribonucleotide binding; ATP binding; binding; catalytic activity; kinase activity; molecular transducer activity; nucleoside binding; protein histidine kinase activity; protein kinase activity; purine nucleoside binding; signal transducer activity; transferase activity; transferase activity, transferring phosphorus-containing groups; two-component sensor activity
Process: biological regulation; cellular metabolic process; metabolic process; peptidyl-histidine phosphorylation; phosphate metabolic process; phosphorus metabolic process; phosphorylation; protein amino acid phosphorylation; regulation of biological process; regulation of cellular process; signal transduction

References:
PMID 9278503, PMID 7610040, PMID 15919996, PMID 16738553, PMID 8282725